Organisms with evidence: Glycine max, Arabidopsis thaliana, Lupinus luteus
Source: PlantCyc 17.0

Reactions in order:
1. guanosine + H2O => D-ribofuranose + guanine (EC 3.2.2.1)
   enzyme: guanosine nucleosidase [Lupinus luteus], gene not recorded. Note: A partially purified purine nucleosidase from yellow lupin had hydrolytic activity towards inosine, adenosine, guanosine and xanthosine. The highest enzymatic specificity was towards inosine.
2. guanine + 5-phospho-α-D-ribose 1-pyrophosphate => GMP + pyrophosphate (EC 2.4.2.8)
   enzyme: guanine phosphoribosyltransferase [Lupinus luteus], gene not recorded. Note: Adenine phosphoribosyltransferase, guanine phosphoribosyltransferase, and hypoxanthine phosphoribosyltransferase activities were detected in crude extracts of yellow lupin seeds. The enzyme activities dropped markedly during seed germination. The enzyme activities have also been detected in suspension cell culture of Catharanthus roseus. Of the three bases, hypoxanthine is metabolized to the least degree.
   enzyme: guanine phosphoribosyltransferase [Arabidopsis thaliana], encoded by HGPT (AT1G71750); evidence: PMID 17635220. Note: The HGPT enzyme is capable of acting on two different purine substrates, guanine and hypoxanthine, with a higher affinity for the former. Similar to related proteins in humans and yeast, this protein does not act on xanthine in vitro. In addition to working on two substrates, it can catalyze reactions in both directions, however, analysis of the recombinant enzyme indicates that it prefers to catalyze the addition of phosphate to guanine and hypoxanthine, rather than the breakdown of guanosine-5'-phosphate and inosine-5'-phosphate. HGPT likely plays a role in purine salvage during plant growth and development. Elevated expression of the HGPT gene and elevated expression and activity of the HGPT protein appear to occur in organs and/or in developmental stages associated with growth or high levels of metabolism. In particular, HGPT appears to play a role in seed germination because mutant plants that lack HGPT have a reduced germination rate. Characterization of a mutant version of HGPT with an altered ATGA-element reveals the potential importance of this region for the formation of the PPi loop.

Genes (1): HGPT

The pathway described above is: guanine and guanosine salvage II

Identifier: PWY-6599
Pathway class: Guanine and Guanosine Salvage
Part of: purine nucleosides salvage II (plant)
Expected taxonomic range: Eukaryota; Bacteria
References: PMID 6396514

Summary:
Many organisms can synthesize guanosine nucleotides de novo. In that route GMP (GMP) is synthesized via inosine-5'-phosphate (IMP) and xanthosine-5-phosphate (XMP), which is converted to GMP by the action of GMP synthetase, an enzyme that can use either glutamine or ammonia as substrate (see guanosine nucleotides de novo biosynthesis). Note that the free base guanine or the ribonucleoside guanosine are not produced via the de novo pathway. Many organisms also use salvage enzymes to obtain purine bases and nucleosides and convert them to the corresponding nucleotides. The pathway described here is used by both prokaryotic and eukaryotic organisms for this purpose. For example, all parasitic protozoa (e.g. Plasmodium, Toxoplasma, Leishmania, Trypanosoma) lack the ability to synthesize purine nucleotides de novoand use this salvage pathway to convert purine bases and nucleosides obtained from their hosts to the corresponding nucleotides [PMID 3920982, 6316234]. After their uptake by specific transporters [PMID 7443300, 10743614] the purine nucleosides are first hydrolyzed to ribose and a base by nucleoside hydrolases. The bases are then converted to the concomitant nucleotides by xanthine-guanine phosphoribosyltransferase, which utilizes 5-phospho-α-D-ribose 1-diphosphate to convert the free base to the mononucleotide GMP. Nucleoside hydrolases from parasites are attractive drug targets against parasitic protozoa since no such activity has been reported thus far in mammalian cells [PMID 6396514]. The pathway has also been described in green plants. Other routes from guanosine to GMP are described in guanine and guanosine salvage I and guanine and guanosine salvage III.
